Reaction: docosan-1-ol (MNXM1370069) + NADP(+) (MNXM5) = docosanal (MNXM17381) + H(+) (MNXM1) + NADPH (MNXM738702)
Mass and charge balanced.
Compounds:
- docosan-1-ol (MNXM1370069; chebi:31000), C22H46O, charge 0, SMILES CCCCCCCCCCCCCCCCCCCCCCO
- NADP(+) (MNXM5; chebi:58349), C21H25N7O17P3, charge -3, SMILES NC(=O)C1=CC=C[N+]([C@@H]2O[C@H](COP(=O)([O-])OP(=O)([O-])OC[C@H]3O[C@@H](N4C=NC5=C4N=CN=C5N)[C@H](OP(=O)([O-])[O-])[C@@H]3O)[C@@H](O)[C@H]2O)=C1
- docosanal (MNXM17381; metacycM:CPD-7879), C22H44O, charge 0, SMILES CCCCCCCCCCCCCCCCCCCCCC=O
- H(+) (MNXM1; mnx:PROTON), H, charge 1, SMILES [H+]
- NADPH (MNXM738702; chebi:57783), C21H26N7O17P3, charge -4, SMILES NC(=O)C1=CN([C@@H]2O[C@H](COP(=O)([O-])OP(=O)([O-])OC[C@H]3O[C@@H](N4C=NC5=C4N=CN=C5N)[C@H](OP(=O)([O-])[O-])[C@@H]3O)[C@@H](O)[C@H]2O)C=CC1

The same reaction in each source database:
- ModelSEED: NADP + 1-docosanol = NADPH + H+ + docosanal

Names: alcohol dehydrogenase [NAD(P)+]; ALCOHOL-DEHYDROGENASE-NADP+-RXN.c.metaexp.CPD-7845_CPD-7879_NADP_NADPH; alcohol dehydrogenase [NAD(P)]; alcohol:NAD(P)+ oxidoreductase; aldehyde reductase (NADPH/NADH); retinal reductase; alcohol dehydrogenase [NAD(P)(+)]
EC numbers: 1.1.1.71 (alcohol dehydrogenase [NAD(P)(+)])
Source identifiers: ModelSEED rxn36096
MetaNetX MNXR181427
